MNXR150860: reaction in the MetaNetX namespace

Reaction: 8-O-methylsterigmatocystin = aflatoxin G1
Not balanced or not checked.
Compounds:
- 8-O-methylsterigmatocystin (MNXM3522; chebi:18171), C19H14O6, charge 0, SMILES COC1=C2C(=O)C3=C(OC)C=C4O[C@H]5OC=C[C@H]5C4=C3OC2=CC=C1
- aflatoxin G1 (MNXM729850; metacycM:CPD-10178), C19H16O7, charge 0, SMILES COC1=CC2=C(C3=C1C1=C(C(=O)OCC1)C(=O)O3)[C@]1(C)C=CO[C@]1(C)O2

The same reaction in each source database:
- MetaCyc RXN-9498: 8-O-methylsterigmatocystin => aflatoxin G1
